Defective Mismatch Repair Associated With PMS2

Organism: Homo sapiens
Source: Reactome R-HSA-5632987

Parent pathway: Diseases of Mismatch Repair (MMR)

PMS2 heterodimerizes with MLH1 to form the MutL alpha complex involved in DNA mismatch repair. Mutations in this PMS2 are associated with hereditary nonpolyposis colorectal cancer, Turcot syndrome, and are a cause of supratentorial primitive neuroectodermal tumors.
Heterozygous truncating mutations in PMS2 play a role in a small subset of hereditary nonpolyposis colorectal carcinoma (Lynch syndrome, HNPCC-like) families. PMS2 mutations lead to microsatellite instability with carriers showing a microsatellite instability high phenotype and loss of PMS2 protein expression in all tumors.
PMID: 7661930, 16472587

Steps:

1. PMS2 variants-defective DNA mismatch repair
PMS2 heterodimerizes with MLH1 to form the MutL alpha complex involved in DNA mismatch repair.
Two variants PMS2 ARG134TER and PMS2 ARG628TER are described here. Both variants were associated with mismatch repair deficiencies in separate individuals including: colonic adenomas, lymphoma of the rectum, glioblastoma, and multiple cafe-au-lait spots (Hamilton et al., 1995). Genetic analysis of the tumor identified a heterozygous C-to-T transition in the PMS2 gene, resulting in the PMS2 ARG134TER (R134X) substitution. The PMS2 ARG628TER variant was identified as a heterozygous 2-bp deletion in exon 13, within a repeated dinucleotide (CTCT) at codon 728-729 (De Vos et al., 2004). Both variants inherited in an autosomal recessive fashion.
Failed reaction: it does not take place, and no products form. Normal inputs: PMS2 Variants + MLH1
Location: nucleoplasm
Where:
  PMS2 Variants = any of PMS2 R134*, PMS2 R628*
PMID: 8128251, 7661930, 15077197, 10783165

Genes (2): MLH1, PMS2